GCG
Organism: Homo sapiens
Source: CellChatDB, pathway

Members (4):
1. GCG, GCGR, GLP1R, GLP2R